Pathway figure: TCM polysaccharides’ role in regulating tumor adaptive immune response
Paper: Antitumor immunostimulatory activity of the traditional Chinese medicine polysaccharide on hepatocellular carcinoma. Yang Liu, et al. Front Immunol. 2024;15(NA). PMC10917928, F2
Candidate Homo sapiens genes, from OCR of the figure and alias matching: BCR, SYK, MAK

Caption: TCM polysaccharides’ role in regulating tumor adaptive immune response. Once recognized directly or indirectly by the TCR, TCM polysaccharides activate the PTK, and the latter plays an important role in antitumor by regulating the expression of cytokines, including IL-2, IL-4, IL-6, IL-8, and INF-γ, via PI3K or MAPK signaling pathway. B lymphocytes can also recognize TCM polysaccharides through mIg/CD79 complex or TLR 2/4 signaling cascades, which will lead to the elevation of nuclear translocation of NFAT/AP-1/NF-κB and regulate the expression of B lymphocyte-related genes, through the activation of the calcineurin/PKC/MAPK (ERK) signaling cascade
